GINsim logical model, repository sybila/biodivine-boolean-models: mechanistic_cellular

Astigarraga et al., 2007
A MAPK docking site is critical for downregulation of Capicua by Torso and EGFR RTK signaling.
EMBO J 26(3):668-77
doi: 10.1038/sj.emboj.7601532
pubmed: 17255944

Atkey et al., 2006
Capicua regulates follicle cell fate in the Drosophila ovary through repression of mirror.
Development 133: 2115–2123.
doi:10.1242/dev.02369.

Boisclair Lachance et al., 2009.
Graded Egfr activity patterns the Drosophila  eggshell independently of autocrine feedback
Development 136,  2893-2902. 
pubmed:19641015
doi: 10.1242/dev.036103

Chang et al., 2003
The hierarchical relationship among the spitz/Egfr signaling genes in cell fate determination in the Drosophila ventral neuroectoderm.
Mol Cells. 15(2):186-93.
pubmed:12803481

Deng and Bownes, 1997
Two signalling pathways specify localised expression of the Broad-Complex in Drosophila eggshell patterning and morphogenesis.
Development 124(22):4639-47
pubmed:9409680

Fuchs et al., 2012
Transcriptional interpretation of the EGF receptor signaling gradient.
Proc Natl Acad Sci USA 109: 1572–1577.
doi:10.1073/pnas.1115190109.

Guichet et al., 2001
Stable anterior anchoring of the oocyte nucleus is required to establish dorsoventral polarity of the Drosophila egg.
Dev. Biol 237(1):93-106)
pubmed:11518508

Hsu et al., 1996
The transcription factor CF2 is a mediator of EGF-R-activated dorsoventral patterning in Drosophila oogenesis
Genes Dev. 10(11):1411-21
pubmed:8647437

Jordan et al., 2000
The homeobox gene mirror links EGF signalling to embryonic dorso-ventral axis formation through notch activation.
Nat Genet 24: 429–433.
doi:10.1038/74294.

Jordan et al., 2005
Genome wide analysis of transcript levels after perturbation of the EGFR pathway in the Drosophila ovary.
Dev. Dyn 232(3):709-24
pubmed:15704171

Lee et al., 2001
Regulated intracellular ligand transport and proteolysis control EGF signal activation in Drosophila.
Cell 107(2):161-71
pubmed:11672524

Mantrova and  Hsu, 1998
Down-regulation of transcription factor CF2 by Drosophila Ras/MAP kinase signaling in oogenesis: cytoplasmic retention and degradation.
Genes Dev. 12(8): 1166-1175. 
pubmed:9553046

Morimoto, et al., 1996
Pointed, an ETS domain transcription factor, negatively regulates the EGF receptor pathway in Drosophila oogenesis.
Development 122:3745-3754.
http://www.ncbi.nlm.nih.gov/pubmed/9012496

Nakamura et al., 2003
Species-specific activation of EGF receptor signaling underlies evolutionary diversity in the dorsal appendage number of the genus Drosophila eggshells.
Mech Dev 120: 897–907.
doi:10.1016/S0925-4773(03)00164-3.

Peri et al., 1999
Local Gurken signaling and dynamic MAPK activation during Drosophila oogenesis.
Mech. Dev. 81(1-2):75-88
pubmed: 10330486

Peri and Roth, 2000
Combined activities of Gurken and decapentaplegic specify dorsal chorion structures of the Drosophila egg.
Development 127(4):841-50
pubmed:10648242

Queenan et al., 1997
Ectopic activation of torpedo/Egfr, a Drosophila receptor tyrosine kinase, dorsalizes both the eggshell and the embryo.
Development 124: 3871–3880.

Roch et al., 2002
EGFR signalling inhibits Capicua-dependent repression during specification of ıt Drosophila wing veins.
Development 129: 993–1002.

Rutledge, B. J., Zhang, K., Bier, E., Jan, Y. N., and Perrimon, N.
(1992). The Drosophila spitz gene encodes a putative EGF-like growth factor involved in dorsal=ventral axis formation and neurogenesis.
Genes Dev. 6, 1503-1517.

Shravage et al., 2007
The role of Dpp and its inhibitors during eggshell patterning in Drosophila.
Development 134: 2261–2271.
doi:10.1242/dev.02856.

Urban et al., 2001
Drosophila rhomboid-1 defines a family of putative intramembrane serine proteases.
Cell 107(2):173-82
pubmed:11672525

Ward and Berg, 2005
Juxtaposition between two cell types is necessary for dorsal appendage tube formation.
Mech Dev 122: 241–255.
doi:10.1016/j.mod.2004.10.006.

Ward et al., 2006
Border of Notch activity establishes a boundary between the two dorsal appendage tube cell types.
Dev. Biol 297(2)461-70
pubmed:16828735

Wasserman and Freeman, 1998
An Autoregulatory Cascade of EGF Receptor  Signaling Patterns the Drosophila  Egg
Cell 95(3):355-364 
doi:10.1016/S0092-8674(00)81767-5
pubmed:9814706

Yakoby et al., 2008b
Drosophila eggshell is patterned by sequential action of feedforward and feedback loops 
Development 135,  343-351. 
doi: 10.1242/dev.008920

Zartman et al., 2009
Feedback control of the EGFR signaling gradient: superposition of domain-splitting events in Drosophila oogenesis.
Development 136(17):2903-11
pubmed:19641013

Zhao et al., 2000b
Expression of fringe is down regulated by Gurken/Epidermal Growth Factor Receptor signalling and is required for the morphogenesis of ovarian follicle cells.
J Cell Sci 113 Pt 21: 3781–3794.


Species
- earlyGrk: levels 0-1; fixed. Gurken is a TGF-α like protein secreted by the oocyte. in early stages, it is located in the posterior pole (Neuman-Silberberg and Schupbach, 1994; Neuman-Silberberg and Schupbach, 1996)
- X: levels 0-1. Hypothetical mechanism. EGFR activity seems to be enhanced in cells in contact with the roof region ("spectacles-shaped" pattern in Peri et al., 1999, Nakamura et al., 2003, Zartman et al., 2009). Br is taken as a marker of the roof.  Moreover, Rho is expressed along the high-Notch side of a high/low Notch border; ectopic rho expression may be induced by ectopic high/low Notch barriers generated by Notch- clones (Ward et al., 2006).
- Rho_ext: levels 0-2; fixed. Denotes Rho expression in neighboring cells.
- dpERK: levels 0-2. Activation of the EGF pathway may be visualized directly through dpERK activation, starting from a midline-centered pattern, which expands to encompass a larger part of the dorsal-anterior domain, before regressing to a spectacle-like pattern and finally to the L-shape pattern characteristic of the  floor domain (Wasserman and Freeman, 1998; Peri et al., 1999; Nakamura and Matsuno, 2003; Zartman et al., 2009).
- Mid: levels 0-1. Midline expression marks the posterior domain of the follicular epithelium (Fregoso Lomas et al., 2013)
- Mirr: levels 0-1. Transcription factor Mirror. Mirr is activated in a large dorsal-anterior patch of the epithelium by low levels of EGFR activity (Jordan et al., 2000; Zhao et al., 2000a; Shravage et al., 2007).
- Rho: levels 0-2. Rho expression pattern seems to correlate with EGFR activity as it evolves from the whole dorsal-anterior region in early stages to the characteristic one-cell wide floor region, adjacent to the roof, in  late stages (Ruohola-Baker et al., 1993; Neuman-Silberberg and Schupbach, 1994; Hsu et al., 1996; Queenan et al., 1997). Rhomboid activates Spitz, which is then secreted (Urban et al., 2001, Lee et al., 2001).
- Br_adj: levels 0-1; fixed. Denotes Br expression in neighboring cells.
- S: levels 0-2. S combines the values of Rho and Rho ext, to account for Spitz signalling.
- Aos_ext: levels 0-2; fixed. Denotes Aos expression in neighboring cells.
- earlyDpp: levels 0-1; fixed. dpp expression is first detectable at the end of stage 8 in approximately 20 to 30 somatic follicle cells at the anterior tip of the egg chamber (Twombly et al., 1996). Moreover, there is evidence that BMP pathway is active in early (stege 6) egg chambers (Chen and Schupbach, 2006).
- Pnt: levels 0-1. Transcription factor Pointed. At stage 10A, it is expressed along the dorsal midline, and in the roof region at stages 10B-11 (Morimoto et al., 1996; Yakoby et al., 2008a).
- Br: levels 0-1. Broad-Complex (Br-C), is a transcription factor. It is a key marker of the roof region, expressed in two large patches of cells on each side of the dorsal midline (Deng and Bownes, 1997; Tzolovsky et al., 1999; Dequier et al., 2001; Ward and Berg, 2005; Chen and Schupbach, 2006; Yakoby et al., 2008a; Boisclair Lachance et al., 2009; Zartman et al., 2009). Broad mRNA is initially present at low levels everywhere, then repressed in an antero-dorsal T-shaped domain, before increasing in the roof domains and finally decreasing everywhere else.  Br expression is controlled by two promoters (Fuchs e
- Grk: levels 0-3; fixed. Gurken is a TGF-α like protein secreted by the oocyte. Accumulates around the oocyte nucleus in the dorsal-anterior corner from stage 8 (Neuman-Silberberg and Schupbach, 1994; Neuman-Silberberg and Schupbach, 1996). Signals to the overlying follicular epithelium until the formation of the vitelline membrane at stage 10B (Wasserman and Freeman, 1998).
- Aos: levels 0-1. Argos expression begins around stage 10A in the dorsal centripetal follicle cells, before extending to the dorsal midline. The patch splits around stage 11-12 into a pattern reminiscent of the late pattern of Rho (Queenan et al., 1997; Wasserman and Freeman, 1998; Peri et al., 1999; Nakamura and Matsuno, 2003).
- A: levels 0-1. A combines the values of Aos and Aos ext.
- Dpp: levels 0-1; fixed. Decapentaplegic is a TGF-β superfamily member, secreted from the stretched FCs that overlay the nurse cells, and from stage 10 onwards in the centripetally migrating follicle cells (Twombly et al., 1996). Signals to the follicular epithelium through the receptor Tkv.  At stage 10, Dpp/Tkv activity can be detected in a narrow band along the anterior border of the follicular epithelium, slightly larger at the dorsal side (Deng and Bownes, 1997; Yakoby et al., 2008b).

Logical rules
- X: level 1 if not Br and Br_adj; otherwise 0
   inputs: Br_adj (activates), Br (inhibits)
- dpERK: level 2 if Grk:3; level 2 if Grk:2 and ((S:2 and not A) or X); level 2 if Grk:1 and ((S:2 and not A) or (S and X)); level 2 if not Grk and S:2 and (not A or X); level 1 if Grk:2 and ((S:2 and A and not X) or (not S:2 and not X)); level 1 if Grk:1 and ((S:2 and A and not X) or (S:1 and not X) or (not S and X)); level 1 if not Grk and S:1 and (not A or X); otherwise 0
   inputs: X (activates), S (activates), S (activates), Grk (activates), Grk (activates), Grk (activates), A (inhibits)
- Mid: level 1 if (earlyGrk and not earlyDpp) or Mid; otherwise 0
   inputs: earlyGrk (activates), Mid (activates), earlyDpp (inhibits)
- Mirr: level 1 if dpERK and not Mid; otherwise 0
   inputs: dpERK (activates), Mid (inhibits)
- Rho: level 2 if not Br and Mirr and dpERK:2; level 1 if not Br and Mirr and dpERK:1; otherwise 0
   inputs: dpERK (activates), dpERK (activates), Mirr (activates), Br (inhibits)
- S: level 2 if Rho:2 or Rho_ext:2; level 1 if (Rho:1 or Rho_ext:1) and not (Rho:2 or Rho_ext:2); otherwise 0
   inputs: Rho_ext (activates), Rho_ext (activates), Rho (activates), Rho (activates)
- Pnt: level 1 if dpERK; otherwise 0
   inputs: dpERK (activates)
- Br: level 1 if (Mirr or Br) and not Dpp and not Pnt; otherwise 0
   inputs: Mirr (activates), Pnt (inhibits), Br (activates), Dpp (inhibits)
- Aos: level 1 if Pnt and not Mid and dpERK; otherwise 0
   inputs: dpERK (activates), Mid (inhibits), Pnt (activates)
- A: level 1 if Aos_ext:2 or (Aos and Aos_ext:1); otherwise 0
   inputs: Aos_ext (activates), Aos_ext (activates), Aos (activates)